Type: protein
Organism: Homo sapiens

Curated causal relations that act on it:
1. MYB (Transcriptional activator Myb) increases the expression of [this protein] by transcriptional regulation.
  Evidence (PMID 14576818; Mus musculus): Functional analysis of the [this protein] promoter using reporter assays indicated that both the DNA binding and transactivation domains of Myb were required for transcriptional activation

Regulated entity: GSTM1
Identifier: P09488
Protein name: Glutathione S-transferase Mu 1